Relations of Homo sapiens SLC25A27 in Recon X, through Pathway Commons
Pathway Commons derived these pairs by rule from the database's reactions. Any PMIDs belong to those reactions, and may not test the pair.

SLC25A27 catalyses a step that follows the step catalysed by ITPA [PMID 10727395, 14598172]; NADK [PMID 14598172]; PPA1 [PMID 10542310, 14598172, 15533045].
SLC25A27 controls transport of the chemical proton [PMID 14598172].